cpb1 (ZFIN:ZDB-GENE-030131-1132)
Organism: Danio rerio
Type: Gene Ontology causal activity model

Annotated activities:
- cpb1 acts causally upstream of or within cellular response to xenobiotic stimulus [direct assay: PMID 18618001]